DGKI (Diacylglycerol kinase iota, O75912), Homo sapiens
=======================================================

Lipid metabolism enzyme curated in SwissLipids (SLP:000000925). Curated reactions: 2.

- 1,2-di-(9Z-octadecenoyl)-sn-glycerol + ATP => 1,2-di-(9Z-octadecenoyl)-sn-glycero-3-phosphate + ADP + H+ [RHEA:40328]
- ATP + 1-octadecanoyl-2-(5Z,8Z,11Z,14Z-eicosatetraenoyl)-sn-glycerol => H+ + ADP + 1-octadecanoyl-2-(5Z,8Z,11Z,14Z-eicosatetraenoyl)-sn-glycero-3-phosphate [RHEA:40324]